A KEGG ortholog group

Reactions catalysed
* Naphthyl-2-methylene-succinyl-CoA + H2O <=> Naphthyl-2-hydroxymethyl-succinyl CoA (R06906)

Pathways
* Naphthalene degradation (map00626)
* Microbial metabolism in diverse environments (map01120)
* Degradation of aromatic compounds (map01220)

This ortholog is naphthyl-2-hydroxymethylsuccinyl-CoA hydratase.
KEGG ortholog K15572
Symbol: bnsH
EC: 4.2.1.-

Cross-references
* GO: 0034846

References
* Selesi D et al. Combined genomic and proteomic approaches identify gene clusters involved in anaerobic 2-methylnaphthalene degradation in the sulfate-reducing enrichment culture N47. J Bacteriol 192:295-306 (2010) doi:10.1128/JB.00874-09
